(Gal)2 (GalNAc)2 (Glc)1 (LFuc)2 (Cer)1
KEGG glycan G05422

[Properties]
  Mass: 1185.1 (Cer)
  Composition: (Gal)2 (GalNAc)2 (Glc)1 (LFuc)2 (Cer)1

[Cross-references]
  CCSD
  GlyTouCan: G55929FR
  JCGGDB: JCGG-STR000804
